Organism: Homo sapiens

Steps, following the curated links (steps without a link are placed after those that make their inputs):

Step 1. NGF:p75NTR complex binds to NRAGE
Equation: mature NGF homodimer:p75NTR [plasma membrane] + MAGED1 [cytosol] => NGF:p75NTR:NRAGE [plasma membrane]
NRAGE (neurotrophin receptor-interacting MAGE homolog), a member of the MAGE family of proteins, is a cytoplasmic protein that mediates neurotrophin-induced cell death. NRAGE binding is stimulated following NGF (or proNGF) binding to p75NTR. Some studies indicate that NRAGE expression is limited to proliferative neural populations, whereas others indicate its presence in differentiated neurons in hippocampus. Another MAGE protein, Necdin, was reported to interact with p75NTR and affect cell death.
Where:
  mature NGF homodimer:p75NTR = complex of mature beta-NGF homodimer, NGFR
  mature beta-NGF homodimer = complex of 2 NGF
  NGF:p75NTR:NRAGE = complex of mature NGF homodimer:p75NTR, MAGED1
Follows, from another pathway: NGF homodimer binds to p75NTR
Leads to: step 2, step 3

Step 2. NRAGE activates JNK
Equation: 2 ATP + MAPK8 => 2 ADP + p-T,Y-MAPK8
Compartment: cytosol
Catalysed by: NGF:p75NTR:NRAGE [plasma membrane], JUN kinase activity (active unit: MAGED1) (EC 2.7.11.24)
The NGF:p75:NRAGE complex promotes threonine and tyrosine phosphorylation, and activation of JNK, by an unknown mechanism.
Where:
  p-T,Y-MAPK8: with O-phospho-L-threonine, O4'-phospho-L-tyrosine
Leads to: step 6

Step 3. NRAGE sequesters CHE1 in the cytoplasm
Equation: NGF:p75NTR:NRAGE [plasma membrane] + AATF [cytosol] => NGF ligand:p75NTR:NRAGE:CHE1 [plasma membrane]
CHE1, also named AATF, is an Apoptosis Antagonizing Transcription Factor in cortical neurons. NRAGE binds to CHE1, inhibiting its nuclear localization by sequestering it in the cytoplasm, and, consequently, antagonizes its anti-apoptotic function.
Where:
  NGF ligand:p75NTR:NRAGE:CHE1 = complex of mature NGF homodimer:p75NTR, AATF, MAGED1

Step 4. p75NTR indirectly activates RAC and Cdc42 via a guanyl-nucleotide exchange factor
Equation: RAC1:GDP [plasma membrane] + GTP [cytosol] => RAC1:GTP [plasma membrane] + GDP [cytosol]
Catalysed by: GEFs [cytosol], guanyl-nucleotide exchange factor activity
Following NGF binding, p75NTR activates the RAC (Ras-related C3 botulinum toxin substrate) GTPase.
Where:
  RAC1:GDP = complex of GGC-PalmC-RAC1, GDP
  GGC-PalmC-RAC1: with S-palmitoyl-L-cysteine at 178, S-geranylgeranyl-L-cysteine at 189
  RAC1:GTP = complex of GGC-PalmC-RAC1, GTP
  GEFs = any of RasGRF2, FGD1, VAV1, VAV2, VAV3, Tiam1, TIAM2, TRIO, MCF2L, Ect2, PLEKHG2, PLEKHG5, SOS1, SOS2, ABR, AKAP13, ARHGEF2, ARHGEF3, ARHGEF4, ARHGEF5, ARHGEF6, ARHGEF7, ARHGEF9, ARHGEF11, ARHGEF12, ARHGEF16, ARHGEF17, ARHGEF18, ARHGEF19, ARHGEF26, FGD2, FGD3, FGD4, ITSN1, KALRN, MCF2, NET1, NGEF, OBSCN, PREX1, G13-activated p115-RhoGEF, ARHGEF10, ARHGEF10L, ARHGEF15, ARHGEF33, ARHGEF35, ARHGEF37, ARHGEF38, ARHGEF39, ARHGEF40
  G13-activated p115-RhoGEF = complex of G-protein alpha (13):GTP, ARHGEF1
  G-protein alpha (13):GTP = complex of GTP, GNA13
Evidence (PubMed): 11756498

Step 5. GTP-bound RAC contributes to JNK activation
Equation: 2 ATP + MAPK8 => 2 ADP + p-T,Y-MAPK8
Compartment: cytosol
Activators (+): RAC1:GTP [plasma membrane]
Ras-related C3 botulinum toxin substrate 1 (RAC1) activation was described as essential for p75NTR to induce MAPK8 (aka JNK) and apoptosis in cortical oligodendrocytes (Bazenet et al. 1998). The simultaneous activation of TRKA counteracts the apoptotic action of p75, by modulating the kinetics of p75-mediated RAC activation.
Evidence (PubMed): 9520479
Leads to: step 6

Step 6. JNK phosphorylates BIM, BAD and other targets
Equation: BCL2L11 + BAD + 2 ATP => 2 ADP + p-S91-BAD + p-S69-BCL2L11
Compartment: cytosol
Catalysed by: p-T,Y-MAPK8, JUN kinase activity (EC 2.7.11.24)
Once activated, JNK phosphorylates targets in cytoplasm, including BIM and BAD that promote the release of cytochrome c and activation of caspases 9, 6 and 3.
Where:
  p-S91-BAD: with O-phospho-L-serine at 91
  p-S69-BCL2L11: with O-phospho-L-serine at 69
Evidence (PubMed): 14673001, 15470142

Step 7. Active JNK moves to the nucleus and phosphorylates different transcription factors
Equation: p-T,Y-MAPK8 [cytosol] => p-T,Y-MAPK8 [nucleoplasm]
The different molecules listed (NRAGE, NRIF, NADE, TRAF6) mediate, through unclear mechanisms, JNK activation by threonine and tyrosine phosphorylation. While active JNK does move to the nucleus and phosphorylates and activate transcription factors such as c-JUN and ATF2, these have not been implicated in p75-mediated cell death, but rather the direct activation of the cell death machinery by JNK has been implicated. p75 activates the intrinsic caspase pathway (involving mitochondrial release of cytochrome c, Apaf-1, and caspases-9) rather than the extrinsic (caspase-8) pathway activated by most other death receptors.
Evidence (PubMed): 12097334
Follows, from another pathway: TRAF6 binds to p75NTR:NRIF

Members (59): AATF, ABR, AKAP13, ARHGEF1, ARHGEF10, ARHGEF10L, ARHGEF11, ARHGEF12, ARHGEF15, ARHGEF16, ARHGEF17, ARHGEF18, ARHGEF19, ARHGEF2, ARHGEF26, ARHGEF3, ARHGEF33, ARHGEF35, ARHGEF37, ARHGEF38, ARHGEF39, ARHGEF4, ARHGEF40, ARHGEF5, ARHGEF6, ARHGEF7, ARHGEF9, BAD, BCL2L11, ECT2, FGD1, FGD2, FGD3, FGD4, GNA13, ITSN1, KALRN, MAGED1, MAPK8, MCF2, MCF2L, NET1, NGEF, NGF, NGFR, OBSCN, PLEKHG2, PLEKHG5, PREX1, RAC1, RASGRF2, SOS1, SOS2, TIAM1, TIAM2, TRIO, VAV1, VAV2, VAV3

Name of the pathway: NRAGE signals death through JNK
Reactome R-HSA-193648; GO: positive regulation of apoptotic process (GO:0043065)

Part of: Cell death signalling via NRAGE, NRIF and NADE

Once bound by either NGF or proNGF, p75NTR interacts with NRAGE, thus leading to phosphorylation and activation of JUN Kinase (JNK). JNK controls apoptosis in two ways: it induces transcription of pro-apoptotic genes, and directly activates the cell death machinery. Only NGF-bound p75NTR is shown here.
Evidence (PubMed): 12376548